MNXR131109: cholestanetriol 26-monooxygenase

Reaction: NADP(+) + 1-alpha, 25-Dihydroxyvitamin D2 + H2O = O2 + 1-alpha-Hydroxyvitamin D2 + NADPH
Not balanced or not checked.
Compounds:
- NADP(+) (MNXM5; chebi:58349), C21H25N7O17P3, charge -3, SMILES NC(=O)C1=CC=C[N+]([C@@H]2O[C@H](COP(=O)([O-])OP(=O)([O-])OC[C@H]3O[C@@H](N4C=NC5=C4N=CN=C5N)[C@H](OP(=O)([O-])[O-])[C@@H]3O)[C@@H](O)[C@H]2O)=C1
- 1-alpha, 25-Dihydroxyvitamin D2 (MNXM737661; sabiorkM:27416)
- H2O (WATER; mnx:WATER), H2O, charge 0, SMILES [H]O[H]
- O2 (MNXM735438; chebi:15379), O2, charge 0, SMILES O=O
- 1-alpha-Hydroxyvitamin D2 (MNXM737528; sabiorkM:27417)
- NADPH (MNXM738702; chebi:57783), C21H26N7O17P3, charge -4, SMILES NC(=O)C1=CN([C@@H]2O[C@H](COP(=O)([O-])OP(=O)([O-])OC[C@H]3O[C@@H](N4C=NC5=C4N=CN=C5N)[C@H](OP(=O)([O-])[O-])[C@@H]3O)[C@@H](O)[C@H]2O)C=CC1
EC numbers: 1.14.15.15 (cholestanetriol 26-monooxygenase)

The same reaction in each source database:
- SABIO-RK 12141: H+ + NADPH + O2 + 1-alpha-Hydroxyvitamin D2 = H2O + NADP+ + 1-alpha, 25-Dihydroxyvitamin D2
